Cysteine Metabolism in Escherichia coli ATCC 8739
Subsystem of iEcolC_1368, a genome-scale metabolic model of Escherichia coli ATCC 8739. It holds 14 reactions and 25 genes.

- Cys Gly + H2O -> L-Cysteine + Glycine in the cytosol. Alanyl aminopeptidase (cys-gly) (EC 3.4.11.2, 3.4.13.18, 3.4.11.23, 3.4.11.1, 3.4.13.-), encoded by EcolC_3344 or EcolC_2664 or EcolC_3752 or EcolC_1154.
- L-Cysteine + H2O -> Hydrogen sulfide + Ammonium + Pyruvate in the cytosol. Cysteine Desulfhydrase (EC 4.4.1.28, 4.4.1.8, 4.4.1.1), encoded by EcolC_4286 or EcolC_0688.
- O-Acetyl-L-serine + Hydrogen sulfide -> Acetate + L-Cysteine + H+ in the cytosol. Cysteine synthase (EC 2.5.1.47, 2.5.1.65), encoded by EcolC_1264 or EcolC_1258.
- D-Cysteine + H2O -> Hydrogen sulfide + Ammonium + Pyruvate in the cytosol. D-cysteine desulfhydrase (EC 4.4.1.15), encoded by EcolC_1720.
- 3-Sulfino-L-alanine + 2 H+ -> L-Alanine + Sulfur dioxide in the cytosol. L-cysteine sulfinic acid desulfurase (EC 4.1.1.12, 4.4.1.1), encoded by EcolC_0902.
- Hydrogen cyanide + Mercaptopyruvate -> H+ + Pyruvate + Thiocyanate in the cytosol. 3-mercaptopyruvate sulfurtransferase (EC 2.8.1.2), encoded by EcolC_1156.
- Acetyl-CoA + L-Serine <-> O-Acetyl-L-serine + Coenzyme A in the cytosol. Serine O-acetyltransferase (EC 2.3.1.30), encoded by EcolC_0101.
- ATP + GTP + H2O + Sulfate -> Adenosine 5'-phosphosulfate + GDP + Phosphate + Diphosphate in the cytosol. Sulfate adenyltransferase (EC 2.7.7.4), encoded by EcolC_0961 and EcolC_0960.
- Adenosine 5'-phosphosulfate + ATP -> ADP + H+ + 3'-Phosphoadenylyl sulfate in the cytosol. Adenylyl-sulfate kinase (EC 2.7.1.25), encoded by EcolC_0962.
- 3'-Phosphoadenylyl sulfate + Reduced thioredoxin -> 2 H+ + Adenosine 3',5'-bisphosphate + Sulfite + Oxidized thioredoxin in the cytosol. Phosphoadenylyl-sulfate reductase (thioredoxin) (EC 1.8.4.8), encoded by (EcolC_0950 and EcolC_1095) or (EcolC_0950 and EcolC_4222).
- H2O + Adenosine 3',5'-bisphosphate -> AMP + Phosphate in the cytosol. 3',5'-bisphosphate nucleotidase (EC 3.1.3.7, 3.1.3.97), encoded by EcolC_3792.
- 5 H+ + 3 Nicotinamide adenine dinucleotide phosphate - reduced + Sulfite -> 3 H2O + Hydrogen sulfide + 3 Nicotinamide adenine dinucleotide phosphate in the cytosol. Sulfite reductase (NADPH2) (EC 1.8.1.2), encoded by EcolC_0949 and EcolC_0948.
- Glutaredoxin (reduced) + 3'-Phosphoadenylyl sulfate -> Glutaredoxin (oxidized) + 2 H+ + Adenosine 3',5'-bisphosphate + Sulfite in the cytosol. Phosphoadenylyl-sulfate reductase (glutaredoxin) (EC 1.8.4.8), encoded by (EcolC_0950 and EcolC_2747) or (EcolC_0950 and EcolC_2536) or (EcolC_0950 and EcolC_1975) or (EcolC_0950 and EcolC_0098).
- 2 Reduced glutathione + S-Sulfo-L-cysteine -> L-Cysteine + Oxidized glutathione + H+ + Sulfite in the cytosol. S-sulfo-L-cysteine sulfite lyase, no gene assigned.

Genes: EcolC_0962, EcolC_3344, EcolC_2664, EcolC_3752, EcolC_1154, EcolC_3792, EcolC_1720, EcolC_4286, EcolC_0688, EcolC_1264, EcolC_1258, EcolC_0902, EcolC_1156, EcolC_0950, EcolC_1095, EcolC_4222, EcolC_2747, EcolC_2536, EcolC_1975, EcolC_0098, EcolC_0101, EcolC_0949, EcolC_0948, EcolC_0961, EcolC_0960